Text mining of the figure suggests these Homo sapiens genes: DPP4, MICE, IL1B, IL16

Caption: . The pathway scheme of the effects of SB on the regulation of DPP-4 as well as other differential actions in HepG2 cells, mouse mesangial cells, and HFD-induced obese mice in context-dependent manners.
Paper: Sodium butyrate has context-dependent actions on dipeptidyl peptidase-4 and other metabolic parameters. Eun-Sol Lee, et al. Korean J Physiol Pharmacol. 2017 Sep;21(5):519-529. PMC5587602, F7
Pathway figure: Sodium butyrate has context-dependent actions on dipeptidyl peptidase-4 and other metabolic parameters
